Pathway figure: Anticancer strategies targeting lactylation
Paper: Lactylation modification in cancer: mechanisms, functions, and therapeutic strategies. Mengqi Lv, et al. Exp Hematol Oncol. 2025;14(NA). PMC11889934, F4
Possible Homo sapiens genes, matched automatically to the figure's text: HK2, LDHA, HIF1A, SPOP, SIRT3, LATS1, CCN2

Caption: Anticancer strategies targeting lactylation. 1. Target therapy a) Fargesin: By targeting key enzymes PKM2 and LDHA in the glycolytic process, it inhibits histone lactylation, reducing cell proliferation. b) Tanshinone I: By inhibiting Foxk1/Foxk2, the expression of glycolysis-related enzymes, such as LDHA, PFK, HK2 and ENO2, is reduced. This inhibition of H3K18la slows down the progression of cancer. c) RJA: By inhibiting H3K9la, it reduces the expression of Caspase 8 and Bcl, thereby inhibiting LDHA and suppressing the development of hepatocellular carcinoma. d) Demethylzeykasteral: By inhibiting H3K9la and H3K56la, it reduces the expression of Bcl, LDHA, and CD133 proteins, inhibiting cancer stemness. e) Evadomine: It can inhibit HIF-1α lactylation on histones, suppress the expression of PD-L1, and promote Sema3A to inhibit angiogenesis. f) Honokiol: Targets SIRT3 to inhibit the lactylation of CCNE2, suppressing cell autophagy. 2. Immunotherapy 2-DG (as an example): Glycolysis inhibitors reduce the production of lactate, thereby inhibiting histone lactylation and consequently enhancing the efficacy of anti-PD-L1 therapy. 3. Emerging therapy CircXRN2: After binding with LATS1, it inhibits the ubiquitination of LATS1, increases LATS1 levels, activates the Hippo pathway, and suppresses the Warburg effect in cancer, thereby affecting cancer progression
